Organism: Homo sapiens

Receptors in cell-cell communication lists:
1. ADRA2C (Alpha-2C adrenergic receptor): listed by MetaLinksDB; metabolite binding; score 547

Ligand: Isoquercitrin